L-isoleucine biosynthesis in Mycobacterium sp. (strain KMS)

Class: Amino-acid biosynthesis

Sub-pathway: L-isoleucine from 2-oxobutanoate
Step 2 of 4: Ketol-acid reductoisomerase (NADP(+)), gene ilvC (Mkms_1954), UniProt A1UE95, EC 1.1.1.86
  (2R)-2,3-dihydroxy-3-methylbutanoate + NADP(+) = (2S)-2-acetolactate + NADPH + H(+) [RHEA:22068]
  (2R,3R)-2,3-dihydroxy-3-methylpentanoate + NADP(+) = (S)-2-ethyl-2-hydroxy-3-oxobutanoate + NADPH + H(+) [RHEA:13493]
  Cofactors: Mg(2+)
  Evidence for the pathway: by sequence model
